Organism: Homo sapiens
Source: CellChatDB v2

Ligand -> receptor pairs (+ joins subunits):
UCN -> CRHR1 (secreted signaling; KEGG: hsa04080)
UCN -> CRHR2 (secreted signaling; KEGG: hsa04080)
UCN2 -> CRHR1 (secreted signaling; KEGG: hsa04080)
UCN2 -> CRHR2 (secreted signaling; KEGG: hsa04080)
UCN3 -> CRHR1 (secreted signaling; KEGG: hsa04080)
UCN3 -> CRHR2 (secreted signaling; KEGG: hsa04080)

Ligand-side genes: UCN (Urocortin); UCN2 (Urocortin-2); UCN3 (Urocortin-3)
Receptor genes: CRHR1 (Corticotropin-releasing hormone receptor 1); CRHR2 (Corticotropin-releasing hormone receptor 2)

Signalling family: UCN signalling